Pathway figure: Schematic of proposed FABP1 and SCP-2/SCP-x interactions with the phytol metabolic pathway
Paper: Impact of Fabp1/Scp-2/Scp-x gene ablation (TKO) on hepatic phytol metabolism in mice. Stephen M. Storey, et al. J Lipid Res. 2017 Jun;58(6):1153-1165. PMC5454513, Fig. 7

Caption: Schematic of proposed FABP1 and SCP-2/SCP-x interactions with the phytol metabolic pathway. FABP1 and SCP-2, both present at high level in hepatic cytoplasm, bind phytol metabolites, but not phytol. In this hypothetical scheme, FABP1 and SCP-2 bind phytanic acid and phytenic acid (formed from phytol in the endoplasmic reticulum) and transport them to the peroxisome. At the peroxisomal membrane the phytanic and phytenic acid are converted to their respective CoA thioesters, internalized and desorbed into the peroxisomal matrix wherein they are bound (, ) by peroxisomal localized SCP-2 (–) and potentially FABP1 (). Within the peroxisomal matrix, SCP-2 directly interacts with oxidative enzymes and stimulates phytanoyl-CoA 2-hydroxylase, the essential enzyme mediating the first step in peroxisomal α-oxidation of branched-chain fatty acids (, ). SCP-x, an exclusively peroxisomal protein, is the only known branched-chain 3-ketoacyl CoA thiolase (, –). Successive cycles of α- and β-oxidation shortens the branched-chain fatty acids to yield short-chain (<C12) fatty acids (SCFAs), such as formyl-CoA, acetyl-CoA, propionyl-CoA, and 4,8-dimethyl nonanoyl-CoA. Neither FABP1 (, –) nor SCP-2 (, ) binds short-chain (<C12) fatty acids or their CoA thioesters.
